Protein: Pak1 (p21 (RAC1) activated kinase 1)
Species: Mus musculus
Database: PhosphoSitePlus regulatory sites
Protein type: EC 2.7.11.1; KINASE; Kinase, protein; Protein kinase, STE; Protein kinase, Ser/Thr (non-receptor)
UniProt: O88643

Modified sites with a known effect (5):
- S21 phosphorylation: APPMRNTsTMIGAGS | function: activity, induced; molecular association, regulation; intracellular localization | protein binding: NCK1 (disrupted) | PMID 14585966
- T109 phosphorylation: QWARLLQtSNITKSE | domain PBD | function: enzymatic activity, inhibited | note: in vitro | PMID 20400510
- S204 phosphorylation: TKSVYTRsVIEPLPV | process: signaling pathway regulation | note: regulates the NF2-PAK1-NF-?B-COX-2-PTGES2 signaling pathway | PMID 37118736
- T212 phosphorylation: VIEPLPVtPTRDVAT | function: molecular association, regulation; intracellular localization; enzymatic activity, induced | process: neural plasticity; cell growth, induced; cell motility, altered; cytoskeletal reorganization | PMID 11604394; 12176333; 12176334; 27583434; 36135748
- T423 phosphorylation: PEQSKRStMVGTPYW | domain Pkinase | function: enzymatic activity, induced | PMID 12719581
